Kinase or kinase group: JAK3 (Janus kinase 3)
Species: Homo sapiens
Database: Phospho.ELM

Substrates and sites (3):
- JAK1 (Janus kinase 1): Y1022 LTKAIETDKEYYTVKDDRDSP; Y1023 TKAIETDKEYYTVKDDRDSPV; PMID 12559972
- JAK3 (Janus kinase 3): Y785 RDLNSLISSDYELLSDPTPGA; Y980 LAKLLPLDKDYYVVREPGQSP; Y981 AKLLPLDKDYYVVREPGQSPI; PMID 15121872, 9391116
- SIGLEC10 (sialic acid binding Ig like lectin 10): Y597 RFSRHSTILDYINVVPTAGPL; Y667 ESQESQEELHYATLNFPGVRP; Y691 ARMPKGTQADYAEVKFQ; PMID 11733002
